Pathway: L-histidine degradation into L-glutamate
Organism: Acinetobacter baumannii (strain SDF)

Class: Amino-acid degradation

Sub-pathway: N-formimidoyl-L-glutamate from L-histidine
Step 2 of 3: Urocanate hydratase, gene hutU (ABSDF3584), UniProt B0VPV2, EC 4.2.1.49
  4-imidazolone-5-propanoate = trans-urocanate + H2O [RHEA:13101]
  Cofactors: NAD(+)
  Location: Cytoplasm
  Evidence for the pathway: by sequence model
